EDRF1-AS1 (Homo sapiens): relations recorded in Comparative Toxicogenomics Database

EDRF1-AS1 is affected by sodium arsenite [PMID 34032870].